Kinetic measurements of one enzymatic reaction
Homo sapiens: Serine endopeptidases (EC 3.4.21), KLK6 (Q92876). Source: Substrate specificity of human kallikrein 6: salt and glycosaminoglycan activation effects (PMID 16321973).
  forward direction; recombinant; pH 7.5, 37 °C; concentration(unknown compound) 7.5e-09 to 1.5e-08 M, kcat 19.5 s^-1, concentration(2-Aminobenzoyl-FLRSSKQ-N-(2,4-dinitrophenyl)ethylenediamine) 1e-07 to 1e-05 M, Km(2-Aminobenzoyl-FLRSSKQ-N-(2,4-dinitrophenyl)ethylenediamine) 5.4e-06 M, kcat/Km(2-Aminobenzoyl-FLRSSKQ-N-(2,4-dinitrophenyl)ethylenediamine) 3.611e+06 M^-1 s^-1
  forward direction; recombinant; pH 9, 37 °C; kcat/Km(2-Aminobenzoyl-FLRSSKQ-N-(2,4-dinitrophenyl)ethylenediamine) 4.11e+05 M^-1 s^-1, concentration(2-Aminobenzoyl-FLRSSKQ-N-(2,4-dinitrophenyl)ethylenediamine) 1e-07 to 1e-05 M, kcat 5.1 s^-1, concentration(unknown compound) 7.5e-09 to 1.5e-08 M, Km(2-Aminobenzoyl-FLRSSKQ-N-(2,4-dinitrophenyl)ethylenediamine) 1.24e-05 M

Reaction: H2O + 2-Aminobenzoyl-FLRSSKQ-N-(2,4-dinitrophenyl)ethylenediamine <-> SSKQ-N-(2,4-dinitrophenyl)ethylenediamine + 2-Aminobenzoyl-FLR (SABIO-RK)